TRIM proteins in the cellular signaling pathway of MAFLD
The Role of Tripartite Motif Family Proteins in Chronic Liver Diseases: Molecular Mechanisms and Therapeutic Potential. Xiwen Cao, et al. Biomolecules. 2024 Aug;14(8). PMC11352684, F4

TRIM proteins in the cellular signaling pathway of MAFLD. The figure shows the mechanism of MAFLD, mainly involving NF-κB, MAPK, AMPK, and other signaling pathways. TRIM proteins regulate the disease by targeting its upstream and downstream molecules at both the gene and protein levels. MAFLD is also regulated by combining FASN, which is a key enzyme in lipid synthesis, the lipid peroxide clearance process, and ferroapoptosis

Possible Homo sapiens genes, matched automatically to the figure's text: SNX8, TRIM24, TRIM26, TRIM21, FASN, TRIM16, TRIM8, TNIP3, TRIM65, TAB2, TAB3, TRIM38, RHBDF1, GPX4, TRIM59, TRIM31, CEBPD, HIF1A, SIRT1, TRIM67
